(R)-3-(indol-3-yl)lactoyl-CoA (cpd34089) in ModelSEED biochemistry

formula C32H41N8O18P3S, charge -4, mass 950.7; SMILES CC(C)(COP(=O)([O-])OP(=O)([O-])OC[C@H]1O[C@@H](n2cnc3c(N)ncnc32)[C@H](O)[C@@H]1OP(=O)([O-])[O-])[C@@H](O)C(=O)NCCC(=O)NCCSC(=O)[C@H](O)Cc1c[nH]c2ccccc12; InChIKey MPWARWLZAPSVRG-MCIGHZANSA-J

MetaCyc CPD-21496; ChEBI 143008

Formed in:
- 3-(indol-3-yl)acryloyl-CoA + (R)-3-(indol-3-yl)lactate <=> 3-(3-indolyl)acrylic acid + (R)-3-(indol-3-yl)lactoyl-CoA (rxn43343)
Consumed in:
- (R)-3-(indol-3-yl)lactoyl-CoA <=> H2O + 3-(indol-3-yl)acryloyl-CoA (rxn40939, EC 4.2.1.bt)